Relations of Homo sapiens BROX in Comparative Toxicogenomics Database, through Pathway Commons
This database curates links between chemicals and genes. Its gene-to-gene pairs are inferred by rule, often only because both genes are linked to the same chemical, so the cited papers may not show a direct effect.

BROX has its expression controlled by INS [PMID 28628672].
BROX is affected by 2,2',4,4'-Tetrabromodiphenyl ether [PMID 31675489]; 3,3',5,5'-tetrabromobisphenol A [PMID 31675489]; 3-isobutyl-1-methyl-7H-xanthine [PMID 28628672]; 4,4'-sulfonyldiphenol [PMID 28628672]; acrolein [PMID 32699268]; acrylamide [PMID 32763439]; aflatoxin B1 [PMID 27153756]; all-trans-retinoic acid [PMID 33167477]; alpha-pinene [PMID 32699268]; benzo[a]pyrene [PMID 27901495]; bisphenol A [PMID 28628672]; bisphenol F [PMID 28628672]; cyclosporin A [PMID 25562108]; dexamethasone [PMID 28628672]; doxorubicin [PMID 29803840]; ethyl methanesulfonate [PMID 23649840]; formaldehyde [PMID 23649840]; indometacin [PMID 28628672]; ivermectin [PMID 32959892]; methyl methanesulfonate [PMID 23649840]; ozone [PMID 32699268]; resorcinol [PMID 22623647]; urethane [PMID 28818685]; valproic acid [PMID 28001369]; volatile organic compound [PMID 32699268].